MNXR120843: rifampicin monooxygenase

Reaction: rifampicin para-naphthoquinone carboxamide + NAD(P) + H2O = NAD(P)H + O2 + rifampicin
Not balanced or not checked.
Compounds:
- rifampicin para-naphthoquinone carboxamide (MNXM1368522; chebi:142731), C43H56N4O13, charge -2, SMILES CO[C@@H](/C=C/O[C@@]1(C)OC2=C(C1=O)C1=C(C(=O)C([O-])=C(/C=N/N3CCN(C)CC3)C1=O)C([O-])=C2C)[C@@H](C)[C@@H](OC(C)=O)[C@H](C)[C@H](O)[C@H](C)[C@@H](O)[C@@H](C)/C=C/C=C(/C)C(N)=O
- NAD(P) (MNXM137; metacycM:NAD-P-OR-NOP), C21H25N7O14P2*, charge -1, SMILES [*]O[C@@H]1[C@H](O)[C@@H](COP(=O)([O-])OP(=O)([O-])OC[C@H]2O[C@@H]([N+]3=CC=CC(C(N)=O)=C3)[C@H](O)[C@@H]2O)O[C@H]1N1C=NC2=C(N)N=CN=C21
- H2O (WATER; mnx:WATER), H2O, charge 0, SMILES [H]O[H]
- NAD(P)H (MNXM162231; metacycM:NADH-P-OR-NOP), C21H26N7O14P2*, charge -2, SMILES [*]O[C@@H]1[C@H](O)[C@@H](COP(=O)([O-])OP(=O)([O-])OC[C@H]2O[C@@H](N3C=CCC(C(N)=O)=C3)[C@H](O)[C@@H]2O)O[C@H]1N1C=NC2=C1N=CN=C2N
- O2 (MNXM735438; chebi:15379), O2, charge 0, SMILES O=O
- rifampicin (MNXM740424; chebi:71365), C43H58N4O12, charge 0, SMILES CO[C@H]1/C=C/O[C@@]2(C)OC3=C(C)C([O-])=C4C(O)=C(NC(=O)/C(C)=C\C=C\[C@H](C)[C@H](O)[C@@H](C)[C@@H](O)[C@@H](C)[C@H](OC(C)=O)[C@@H]1C)C(/C=N/N1CC[NH+](C)CC1)=C(O)C4=C3C2=O
EC numbers: 1.14.13.211 (rifampicin monooxygenase)

The same reaction in each source database:
- MetaCyc RXN-17329: rifampicin + dioxygen + NAD(P)H => 2-hydroxy-2,27-secorifamicin + NAD(P)+ + H2O
